1 reaction in ModelSEED biochemistry, ordered through shared intermediates.

1. rxn44896 | unnamed reaction | H2O + 1-methoxy-2,4-dinitrobenzene <=> H+ + Methanol + 2,4-Dinitrophenol | EC 3.3.2.14

Name of this MetaCyc pathway: 2,4-dinitroanisole degradation
Classes: Nitroaromatic Compound Degradation; Aromatic Compound Degradation; Degradation/Utilization/Assimilation